Dynamics of HIV infection of CD4+ T cells (CellML model, repository ModelEngineering/ExplorerSB)

Publication: PMID 8096155

This model has been built with the differential expressions in Perelson, Kirschner and de Boer's 1993 paper for the 2nd model (perelson_1993b); where viral infection of T-cell precursors occur replacing the source, s with the function s_V. This file is known to run in OpenCell and COR, and is set to the parameters in Table 1 of the paper. By changing the the parameters, the model will replicate all panels in figures 11. Note that in the paper, some figure diagrams are scaled logarithmically.
ABSTRACT: We examine a model for the interaction of HIV with CD4+ T cells that considers four populations: uninfected T cells, latently infected T cells, actively infected T cells, and free virus. Using this model we show that many of the puzzling quantitative features of HIV infection can be explained simply. We also consider effects of AZT on viral growth and T-cell population dynamics. The model exhibits two steady states, an uninfected state in which no virus is present and an endemically infected state, in which virus and infected T cells are present. We show that if N, the number of infectious virions produced per actively infected T cell, is less a critical value, Ncrit, then the uninfected state is the only steady state in the nonnegative orthant, and this state is stable. For N > Ncrit, the uninfected state is unstable, and the endemically infected state can be either stable, or unstable and surrounded by a stable limit cycle. Using numerical bifurcation techniques we map out the parameter regimes of these various behaviors. oscillatory behavior seems to lie outside the region of biologically realistic parameter values. When the endemically infected state is stable, it is characterized by a reduced number of T cells compared with the uninfected state. Thus T-cell depletion occurs through the establishment of a new steady state. The dynamics of the establishment of this new steady state are examined both numerically and via the quasi-steady-state approximation. We develop approximations for the dynamics at early times in which the free virus rapidly binds to T cells, during an intermediate time scale in which the virus grows exponentially, and a third time scale on which viral growth slows and the endemically infected steady state is approached. Using the quasi-steady-state approximation the model can be simplified to two ordinary differential equations the summarize much of the dynamical behavior. We compute the level of T cells in the endemically infected state and show how that level varies with the parameters in the model. The model predicts that different viral strains, characterized by generating differing numbers of infective virions within infected T cells, can cause different amounts of T-cell depletion and generate depletion at different rates. Two versions of the model are studied. In one the source of T cells from precursors is constant, whereas in the other the source of T cells decreases with viral load, mimicking the infection and killing of T-cell precursors. The latter gives more realistic predictions than the model with a constant source.
The original paper reference is cited below:
Dynamics of HIV infection of CD4+ T cells, Perelson, Kirschner, Boer, Mathematical Biosciences, 114, 81-125. PubMed ID: 8096155

Component uninfected
  values: s = 10 per day mm3, r = 0.03 per day, T_max = 1500 per mm3, mu_T = 0.02 per day, theta = 1 per mm3, T = 1000 per mm3
  d(T)/dtime = s_V - mu_T * T + r * T * (1 - (T + T_1 + T_2) / T_max) - k_1 * V * T
  s_V = theta * s / (theta + V)
Component latently_infected
  values: k_1 = 2.4e-05 mm3 per day, T_1 = 0 per mm3
  d(T_1)/dtime = k_1 * V * T - mu_T * T_1 - k_2 * T_1
Component actively_infected
  values: k_2 = 0.003 per day, mu_b = 0.24 per day, T_2 = 0 per mm3
  d(T_2)/dtime = k_2 * T_1 - mu_b * T_2
Component free_virus_particle
  values: mu_V = 2.4 per day, N = 1400, V = 0.001 per mm3
  d(V)/dtime = N * mu_b * T_2 - k_1 * V * T - mu_V * V
Component T_cell_population
  T_tot = T + T_1 + T_2